# Deleted entry
EC 3.4.22.20
Class: Hydrolases > Acting on peptide bonds (peptidases) > Cysteine endopeptidases

Comment
- Deleted entry: dinorphin-converting enzyme

History
- EC 3.4.22.20 created 1989, deleted 1992
